EEF1E1: pathway-derived functional interactions
Reactome functional interaction network. Organism: Homo sapiens.

- EEF1E1 is acted on by [activation] KIT, KITLG.
- EEF1E1 is acted on by [catalysis] MAPK1, MAPK3.
- EEF1E1 is functionally linked, without direction, to [same complex] AIMP1, AIMP2, DARS1, EPRS1, IARS1, KARS1, LARS1, MARS1, QARS1, RARS1.